CEBPB-ESR1 complex
Homo sapiens, CORUM

HSD17B8 expression is up-regulated in response to estradiol (E2) in the estrogen receptor alpha (ESR1) positive MCF-7 cells but not in ESR1 negative HepG2 cells. Formation of the CEBPB-ESR1 complex is enhanced by the ESR1 agonist estradiol (E2).

Functions: nucleus; response to estradiol; cellular response to hormone stimulus; positive regulation of DNA-templated transcription
Drugs: Using luciferase reporter gene experiments and chromatin immunoprecipitation experiments, it was shown that estradiol (E2) increases and fulvestrant (ICI 182,780) inhibits the transcription activity of the CEBPB-ESR1 complex (PMID: 18852215).
Cell line: MCF-7 cells; HepG2 cells
Purification: coimmunoprecipitation; chromatin immunoprecipitation assay
Reference: PMID 18852215

Subunits (2):
- CEBPB (CCAAT enhancer binding protein beta): CCAAT/enhancer-binding protein beta
- ESR1 (estrogen receptor 1): Estrogen receptor
